malaoxon
Homo sapiens, Comparative Toxicogenomics Database, MeSH C100082

Malaoxon results in increased expression of mRNA:
- BCL2, PTGS2, RELA (PMID 30673264)

Malaoxon results in decreased activity of protein:
- ACHE (PMID 21251949)
- PNPLA6 (PMID 9268605)

Malaoxon binds to protein:
- ALB (PMID 15525694)
- BCHE (PMID 18514178)

Malaoxon metabolite results in decreased activity of protein:
- ACHE (PMID 30625376)

Malaoxon binds to protein modified form:
- BCHE (PMID 18514178)

Malaoxon results in decreased expression of protein:
- CAT (PMID 30673264)

Malaoxon results in increased secretion of protein:
- GOT1 (PMID 36442613)

Malaoxon results in increased expression of protein:
- PTGS2 (PMID 30673264)

Interactions in context:
- asoxime chloride inhibits the reaction [malaoxon results in decreased activity of ACHE protein] (PMID 8783813)
- HLo 7 inhibits the reaction [malaoxon results in decreased activity of ACHE protein] (PMID 8783813)
- [malaoxon co-treated with Dichlorvos] results in decreased activity of ACHE protein (PMID 4859365)
- Obidoxime Chloride inhibits the reaction [malaoxon results in decreased activity of ACHE protein] (PMID 8783813)
- pralidoxime inhibits the reaction [malaoxon results in decreased activity of ACHE protein] (PMID 8783813)
- [malaoxon co-treated with Obidoxime Chloride] results in increased secretion of GOT1 protein (PMID 36442613)

Effects on cell and tissue processes:
- malaoxon results in increased alpha-amino acid metabolic process, in Hep G2 Cells (PMID 30673264)
- [malaoxon results in increased alpha-amino acid metabolic process] which results in increased abundance of Alanine, in Hep G2 Cells (PMID 30673264)
- [malaoxon results in increased alpha-amino acid metabolic process] which results in increased abundance of Asparagine, in Hep G2 Cells (PMID 30673264)
- [malaoxon results in increased alpha-amino acid metabolic process] which results in increased abundance of Glycine, in Hep G2 Cells (PMID 30673264)
- [malaoxon results in increased alpha-amino acid metabolic process] which results in increased abundance of Lysine, in Hep G2 Cells (PMID 30673264)
- [malaoxon results in increased alpha-amino acid metabolic process] which results in increased abundance of Serine, in Hep G2 Cells (PMID 30673264)
- [malaoxon results in increased alpha-amino acid metabolic process] which results in increased abundance of Valine, in Hep G2 Cells (PMID 30673264)
- malaoxon results in increased arachidonic acid metabolic process, in Hep G2 Cells (PMID 30673264)
- malaoxon results in increased glycerophospholipid metabolic process, in Hep G2 Cells (PMID 30673264)
- malaoxon results in increased histidine metabolic process, in Hep G2 Cells (PMID 30673264)
- malaoxon results in increased negative regulation of superoxide dismutase activity, in Hep G2 Cells (PMID 30673264)
- malaoxon results in increased positive regulation of cell death, in Hep G2 Cells (PMID 30673264)
- malaoxon results in increased taurine metabolic process, in Hep G2 Cells (PMID 30673264)
- [malaoxon results in increased taurine metabolic process] which affects the metabolism of hypotaurine, in Hep G2 Cells (PMID 30673264)
- [malaoxon results in increased taurine metabolic process] which affects the metabolism of Taurine, in Hep G2 Cells (PMID 30673264)
